MNXR118398: 4a-hydroxytetrahydrobiopterin dehydratase

Reaction: an N10-formyl-7,8-dihydrofolate (MNXM1101068) + H2O (WATER) = 4a-hydroxy-N10-formyltetrahydrofolate (MNXM114436)
Not balanced or not checked.
Compounds:
- an N10-formyl-7,8-dihydrofolate (MNXM1101068; metacycM:10-FORMYL-DIHYDROFOLATE-GLU-N), C20H19N7O6*, charge -1, SMILES [*]C(=O)CC[C@H](NC(=O)C1=CC=C(N(C=O)CC2=NC3=C(N=C(N)NC3=O)NC2)C=C1)C(=O)[O-]
- H2O (WATER; mnx:WATER), H2O, charge 0, SMILES [H]O[H]
- 4a-hydroxy-N10-formyltetrahydrofolate (MNXM114436; metacycM:CPD-14931), C20H21N7O7*, charge -1, SMILES [*]C(=O)CC[C@H](NC(=O)C1=CC=C(N(C=O)C[C@H]2CNC3=NC(N)=NC(=O)[C@]3(O)N2)C=C1)C(=O)[O-]
EC numbers: 4.2.1.96 (4a-hydroxytetrahydrobiopterin dehydratase)

The same reaction in each source database:
- MetaCyc RXN-13908: 4a-hydroxy-N10-formyltetrahydrofolate => an N10-formyl-7,8-dihydrofolate + H2O
